Air Pollutants (part 37 of 49)
Mus musculus, Comparative Toxicogenomics Database, MeSH D000393

- [Air Pollutants results in increased abundance of Particulate Matter] which results in increased expression of RXRA mRNA (PMID 32579111)
- [Air Pollutants results in increased abundance of Particulate Matter] which results in increased expression of RYR1 mRNA (PMID 32780721)
- [Air Pollutants results in increased abundance of Ozone] which results in decreased expression of RYR2 mRNA (PMID 34911549)
- [Air Pollutants results in increased abundance of Ozone] which results in decreased expression of RYR3 mRNA (PMID 27106289)
- [Air Pollutants results in increased abundance of [Ozone co-treated with Soot]] which results in increased expression of S100A11 mRNA (PMID 34911549)
- [Air Pollutants results in increased abundance of Ozone] which results in increased expression of S100A11 mRNA (PMID 34911549)
- [Air Pollutants results in increased abundance of [Ozone co-treated with Soot]] which results in increased expression of S100A14 mRNA (PMID 34911549)
- [Air Pollutants results in increased abundance of Ozone] which results in increased expression of S100A14 mRNA (PMID 27106289, 34911549)
- [Air Pollutants results in increased abundance of Particulate Matter] which results in increased expression of S100A16 mRNA (PMID 32579111)
- [Air Pollutants results in increased abundance of [Ozone co-treated with Soot]] which results in increased expression of S100A4 mRNA (PMID 34911549)
- [Air Pollutants results in increased abundance of Ozone] which results in decreased expression of S100A4 mRNA (PMID 34911549)
- [Air Pollutants results in increased abundance of Particulate Matter] which results in decreased expression of S100A4 mRNA (PMID 36008994)
- [Air Pollutants results in increased abundance of [Ozone co-treated with Soot]] which results in increased expression of S100A6 mRNA (PMID 34911549)
- [Air Pollutants results in increased abundance of Ozone] which results in increased expression of S100A6 mRNA (PMID 34911549)
- [Air Pollutants results in increased abundance of [Ozone co-treated with Soot]] which results in decreased expression of S100A8 mRNA (PMID 34911549)
- [[Air Pollutants results in increased abundance of Particulate Matter] which co-treated with Ovalbumin] results in increased expression of S100A8 mRNA (PMID 32846909)
- [Air Pollutants results in increased abundance of Particulate Matter] which results in increased expression of S100A8 mRNA (PMID 32846909)
- [Air Pollutants results in increased abundance of Soot] which results in increased expression of S100A8 mRNA (PMID 34911549)
- [Air Pollutants results in increased abundance of [Ozone co-treated with Soot]] which results in decreased expression of S100A9 mRNA (PMID 34911549)
- [[Air Pollutants results in increased abundance of Particulate Matter] which co-treated with Ovalbumin] results in increased expression of S100A9 mRNA (PMID 32846909)
- [Air Pollutants results in increased abundance of Particulate Matter] which results in increased expression of S100A9 mRNA (PMID 32846909)
- [Air Pollutants results in increased abundance of Soot] which results in increased expression of S100A9 mRNA (PMID 34911549)
- [Air Pollutants results in increased abundance of Particulate Matter] which results in increased expression of S100B mRNA (PMID 32579111)
- [Air Pollutants results in increased abundance of [Ozone co-treated with Soot]] which results in decreased expression of S1PR1 mRNA (PMID 34911549)
- [Air Pollutants results in increased abundance of Ozone] which results in decreased expression of S1PR1 mRNA (PMID 34911549)
- [Air Pollutants results in increased abundance of Ozone] which results in increased expression of S1PR2 mRNA (PMID 34911549)
- [Air Pollutants results in increased abundance of [Ozone co-treated with Soot]] which results in decreased expression of S1PR3 mRNA (PMID 34911549)
- [Air Pollutants results in increased abundance of Ozone] which results in decreased expression of S1PR3 mRNA (PMID 34911549)
- [Air Pollutants results in increased abundance of [Ozone co-treated with Soot]] which results in decreased expression of S1PR4 mRNA (PMID 34911549)
- [Air Pollutants results in increased abundance of Ozone] which results in decreased expression of S1PR4 mRNA (PMID 34911549)
- [Air Pollutants results in increased abundance of Ozone] which results in increased expression of SAA1 mRNA (PMID 27106289)
- [Air Pollutants results in increased abundance of Ozone] which results in increased expression of SAA2 mRNA (PMID 27106289)
- [Air Pollutants results in increased abundance of [Ozone co-treated with Soot]] which results in increased expression of SAA3 mRNA (PMID 34911549)
- [Air Pollutants results in increased abundance of Ozone] which results in increased expression of SAA3 mRNA (PMID 24381131, 27106289, 34911549)
- [[Air Pollutants results in increased abundance of Particulate Matter] which co-treated with Ovalbumin] results in increased expression of SAA3 mRNA (PMID 32846909)
- [Air Pollutants results in increased abundance of Particulate Matter] which results in increased expression of SAA3 mRNA (PMID 30682754, 36008994)
- [Air Pollutants results in increased abundance of Soot] which results in increased expression of SAA3 mRNA (PMID 34911549)
- [Air Pollutants results in increased abundance of Ozone] which results in increased expression of SAA4 mRNA (PMID 27106289)
- [Air Pollutants results in increased abundance of [Ozone co-treated with Soot]] which results in increased expression of SAE1 mRNA (PMID 34911549)
- [Air Pollutants results in increased abundance of Particulate Matter] which results in increased expression of SAFB mRNA (PMID 32579111)
- [Air Pollutants results in increased abundance of Particulate Matter] which results in increased expression of SAG mRNA (PMID 29883952)
- [Air Pollutants results in increased abundance of Particulate Matter] which results in increased expression of SAMD11 mRNA (PMID 34416640)
- [Air Pollutants results in increased abundance of [Ozone co-treated with Soot]] which results in decreased expression of SAMD12 mRNA (PMID 34911549)
- [Air Pollutants results in increased abundance of Soot] which results in increased expression of SAMD3 mRNA (PMID 34911549)
- [Air Pollutants results in increased abundance of Ozone] which results in decreased expression of SAMD4 mRNA (PMID 27106289)
- [Air Pollutants results in increased abundance of Particulate Matter] which results in increased expression of SAMD4B mRNA (PMID 32579111)
- [Air Pollutants results in increased abundance of Particulate Matter] which results in decreased expression of SAMD9L mRNA (PMID 29883952)
- [Air Pollutants results in increased abundance of Soot] which results in increased expression of SAMSN1 mRNA (PMID 34911549)
- [Air Pollutants results in increased abundance of [Ozone co-treated with Soot]] which results in increased expression of SAPCD2 mRNA (PMID 34911549)
- [Air Pollutants results in increased abundance of Ozone] which results in increased expression of SAPCD2 mRNA (PMID 34911549)
- [Air Pollutants results in increased abundance of Particulate Matter] which results in increased expression of SAR1B mRNA (PMID 32579111)
- [Air Pollutants results in increased abundance of Particulate Matter] which results in increased expression of SARM1 mRNA (PMID 32579111)
- [Air Pollutants results in increased abundance of Particulate Matter] which results in increased expression of SARNP mRNA (PMID 32579111)
- [Air Pollutants results in increased abundance of Particulate Matter] which results in increased expression of SART1 mRNA (PMID 32579111)
- [Air Pollutants results in increased abundance of [Ozone co-treated with Soot]] which results in decreased expression of SASH1 mRNA (PMID 34911549)
- [Air Pollutants results in increased abundance of Ozone] which results in decreased expression of SASH1 mRNA (PMID 34911549)
- [Air Pollutants results in increased abundance of [Ozone co-treated with Soot]] which results in decreased expression of SASH3 mRNA (PMID 34911549)
- [Air Pollutants results in increased abundance of Ozone] which results in decreased expression of SASH3 mRNA (PMID 34911549)
- [Air Pollutants results in increased abundance of [Ozone co-treated with Soot]] which results in increased expression of SASS6 mRNA (PMID 34911549)
- [Air Pollutants results in increased abundance of Ozone] which results in increased expression of SASS6 mRNA (PMID 34911549)
- [Air Pollutants results in increased abundance of [Ozone co-treated with Soot]] which results in decreased expression of SATB1 mRNA (PMID 34911549)
- [Air Pollutants results in increased abundance of Ozone] which results in decreased expression of SATB1 mRNA (PMID 34911549)
- [Air Pollutants results in increased abundance of [Ozone co-treated with Soot]] which results in increased expression of SAXO2 mRNA (PMID 34911549)
- [Air Pollutants results in increased abundance of Particulate Matter] which results in decreased expression of SAXO2 mRNA (PMID 34356074)
- [Air Pollutants results in increased abundance of [Ozone co-treated with Soot]] which results in decreased expression of SBF1 mRNA (PMID 34911549)
- [Air Pollutants results in increased abundance of Ozone] which results in decreased expression of SBF1 mRNA (PMID 34911549)
- [Air Pollutants results in increased abundance of Soot] which results in decreased expression of SBF1 mRNA (PMID 34911549)
- [Air Pollutants results in increased abundance of [Ozone co-treated with Soot]] which results in decreased expression of SBF2 mRNA (PMID 34911549)
- [Air Pollutants results in increased abundance of [Ozone co-treated with Soot]] which results in decreased expression of SBK1 mRNA (PMID 34911549)
- [Air Pollutants results in increased abundance of Particulate Matter] which results in increased expression of SBK1 mRNA (PMID 32579111)
- [Air Pollutants results in increased abundance of Ozone] which results in decreased expression of SBK3 mRNA (PMID 34911549)
- [Air Pollutants results in increased abundance of Particulate Matter] which results in increased expression of SBK3 mRNA (PMID 29883952)
- [Air Pollutants results in increased abundance of Particulate Matter] which results in decreased expression of SBPL mRNA (PMID 29883952)
- [Air Pollutants results in increased abundance of Particulate Matter] which results in increased expression of SC5D mRNA (PMID 32579111)
- [Air Pollutants results in increased abundance of Particulate Matter] which results in increased expression of SCAF1 mRNA (PMID 32579111)
- [Air Pollutants results in increased abundance of Particulate Matter] which results in increased expression of SCAF4 mRNA (PMID 32579111)
- [Air Pollutants results in increased abundance of Particulate Matter] which results in increased expression of SCAMP4 mRNA (PMID 32579111)
- [Air Pollutants results in increased abundance of Particulate Matter] which results in increased expression of SCAMP5 mRNA (PMID 32579111)
- [Air Pollutants results in increased abundance of Particulate Matter] which results in increased expression of SCAP mRNA (PMID 32579111)
- [Air Pollutants results in increased abundance of [Ozone co-treated with Soot]] which results in increased expression of SCAPER mRNA (PMID 34911549)
- [Air Pollutants results in increased abundance of Ozone] which results in decreased expression of SCAPER mRNA (PMID 34911549)
- [Air Pollutants results in increased abundance of Soot] which results in increased expression of SCAPER mRNA (PMID 34911549)
- [Air Pollutants results in increased abundance of Particulate Matter] which results in decreased expression of SCARA3 mRNA (PMID 29883952)
- [Air Pollutants results in increased abundance of Ozone] which results in decreased expression of SCARA5 mRNA (PMID 27106289)
- [Air Pollutants results in increased abundance of Particulate Matter] which results in decreased expression of SCARA5 mRNA (PMID 29883952)
- [[Air Pollutants results in increased abundance of Particulate Matter] which results in increased abundance of Magnetite Nanoparticles] which results in increased ubiquitination of and results in increased degradation of and results in decreased expression of SCARB1 protein (PMID 35913497)
- [Air Pollutants results in increased abundance of Particulate Matter] which results in increased expression of SCART2 mRNA (PMID 32846909)
- [Air Pollutants results in increased abundance of Particulate Matter] which results in increased expression of SCCPDH mRNA (PMID 32579111)
- [Air Pollutants results in increased abundance of [Ozone co-treated with Soot]] which results in increased expression of SCD1 mRNA (PMID 34911549)
- [Air Pollutants results in increased abundance of Ozone] which results in increased expression of SCD1 mRNA (PMID 34911549)
- [[Air Pollutants results in increased abundance of Particulate Matter] which co-treated with Ovalbumin] results in increased expression of SCD1 mRNA (PMID 32846909)
- [Air Pollutants results in increased abundance of Particulate Matter] which results in increased expression of SCD1 mRNA (PMID 32846909)
- [Air Pollutants results in increased abundance of Particulate Matter] which results in decreased expression of SCD3 mRNA (PMID 29883952)
- [Air Pollutants results in increased abundance of [Ozone co-treated with Soot]] which results in decreased expression of SCEL mRNA (PMID 34911549)
- [Air Pollutants results in increased abundance of Particulate Matter] which results in decreased expression of SCEL mRNA (PMID 36008994)
- [Air Pollutants results in increased abundance of [Ozone co-treated with Soot]] which results in increased expression of SCG2 mRNA (PMID 34911549)
- [Air Pollutants results in increased abundance of [Ozone co-treated with Soot]] which results in increased expression of SCGB1A1 mRNA (PMID 34911549)
- [Air Pollutants results in increased abundance of Ozone] which results in decreased expression of SCGB1A1 mRNA (PMID 34911549)
- [Air Pollutants results in increased abundance of [Ozone co-treated with Soot]] which results in decreased expression of SCGB1C1 mRNA (PMID 34911549)
- [Air Pollutants results in increased abundance of Ozone] which results in decreased expression of SCGB1C1 mRNA (PMID 34911549)
- [Air Pollutants results in increased abundance of Ozone] which results in decreased expression of SCGB3A2 mRNA (PMID 34911549)
- [Air Pollutants results in increased abundance of Particulate Matter] which results in increased expression of SCMH1 mRNA (PMID 32579111)
- [Air Pollutants results in increased abundance of [Ozone co-treated with Soot]] which results in decreased expression of SCML4 mRNA (PMID 34911549)
- [Air Pollutants results in increased abundance of Particulate Matter] which results in decreased expression of SCN1B mRNA (PMID 29883952)
- [Air Pollutants results in increased abundance of [Ozone co-treated with Soot]] which results in decreased expression of SCN3A mRNA (PMID 34911549)
- [Air Pollutants results in increased abundance of [Ozone co-treated with Soot]] which results in decreased expression of SCN3B mRNA (PMID 34911549)
- [Air Pollutants results in increased abundance of Particulate Matter] which results in increased expression of SCN4B mRNA (PMID 32579111)
- [Air Pollutants results in increased abundance of Ozone] which results in decreased expression of SCN5A mRNA (PMID 27106289)
- [Air Pollutants results in increased abundance of [Ozone co-treated with Soot]] which results in decreased expression of SCN7A mRNA (PMID 34911549)
- [Air Pollutants results in increased abundance of Ozone] which results in decreased expression of SCN7A mRNA (PMID 27106289, 34911549)
- [Air Pollutants results in increased abundance of Particulate Matter] which results in increased expression of SCPEP1 mRNA (PMID 29883952)
- [Air Pollutants results in increased abundance of Ozone] which results in increased expression of SCRG1 mRNA (PMID 27106289)
- [Air Pollutants results in increased abundance of [Ozone co-treated with Soot]] which results in increased expression of SCRN2 mRNA (PMID 34911549)
- [Air Pollutants results in increased abundance of Ozone] which results in decreased expression of SCRN3 mRNA (PMID 27106289)
- [Air Pollutants results in increased abundance of Particulate Matter] which results in increased expression of SCRT2 mRNA (PMID 32579111)
- [Air Pollutants results in increased abundance of Particulate Matter] which results in increased expression of SCUBE1 mRNA (PMID 32579111)
- [Air Pollutants results in increased abundance of [Ozone co-treated with Soot]] which results in decreased expression of SCUBE2 mRNA (PMID 34911549)
- [Air Pollutants results in increased abundance of Particulate Matter] which results in increased expression of SCUBE2 mRNA (PMID 29883952)
- [Air Pollutants results in increased abundance of Ozone] which results in decreased expression of SCUBE3 mRNA (PMID 34911549)
- [Air Pollutants results in increased abundance of Ozone] which results in decreased expression of SCX mRNA (PMID 34911549)
- [Air Pollutants results in increased abundance of Particulate Matter] which results in increased expression of SCYL1 mRNA (PMID 32579111)
- [Air Pollutants results in increased abundance of [Ozone co-treated with Soot]] which results in increased expression of SDC1 mRNA (PMID 34911549)
- [Air Pollutants results in increased abundance of Ozone] which results in increased expression of SDC1 mRNA (PMID 34911549)
- [Air Pollutants results in increased abundance of Particulate Matter] which results in decreased expression of SDC1 mRNA (PMID 32780721)
- [Air Pollutants results in increased abundance of [Ozone co-treated with Soot]] which results in decreased expression of SDC2 mRNA (PMID 34911549)
- [Air Pollutants results in increased abundance of Particulate Matter] which results in increased expression of SDC3 mRNA (PMID 32579111)
- [Air Pollutants results in increased abundance of Particulate Matter] which results in increased expression of SDCBP mRNA (PMID 32579111)
- [Air Pollutants results in increased abundance of Ozone] which results in increased expression of SDF2L1 mRNA (PMID 34911549)
- [Air Pollutants results in increased abundance of Ozone] which results in increased expression of SDHA protein (PMID 34911549)
- [Air Pollutants results in increased abundance of Soot] inhibits the reaction [[Air Pollutants results in increased abundance of Ozone] which results in increased expression of SDHA protein] (PMID 34911549)
- [Air Pollutants results in increased abundance of [Ozone co-treated with Soot]] which results in increased expression of SDHAF4 mRNA (PMID 34911549)
- [Air Pollutants results in increased abundance of [Ozone co-treated with Soot]] which results in increased expression of SDHD mRNA (PMID 34911549)
- [Air Pollutants results in increased abundance of Particulate Matter] which results in increased expression of SDK1 mRNA (PMID 32579111)
- [Air Pollutants results in increased abundance of [Ozone co-treated with Soot]] which results in increased expression of SDR39U1 mRNA (PMID 34911549)
- [Air Pollutants results in increased abundance of [Ozone co-treated with Soot]] which results in increased expression of SDSL mRNA (PMID 34911549)
- [Air Pollutants results in increased abundance of Particulate Matter] which results in increased expression of SDSL mRNA (PMID 39002939)
- [Air Pollutants results in increased abundance of Particulate Matter] which results in increased expression of SEC14L1 mRNA (PMID 32579111)
- [Air Pollutants results in increased abundance of Soot] which results in increased expression of SEC14L2 mRNA (PMID 34911549)
- [Air Pollutants results in increased abundance of Particulate Matter] which results in increased expression of SEC16A mRNA (PMID 32579111)
- [Air Pollutants results in increased abundance of Particulate Matter] which results in increased expression of SEC22C mRNA (PMID 32579111)
- [Air Pollutants results in increased abundance of Particulate Matter] which results in increased expression of SEC61A1 mRNA (PMID 32579111)
- [Air Pollutants results in increased abundance of Particulate Matter] which results in decreased expression of SEC61B mRNA (PMID 29883952)
- [Air Pollutants results in increased abundance of [Ozone co-treated with Soot]] which results in increased expression of SECTM1B mRNA (PMID 34911549)
- [Air Pollutants results in increased abundance of Ozone] which results in increased expression of SECTM1B mRNA (PMID 27106289, 34911549)
- [Air Pollutants results in increased abundance of [Ozone co-treated with Soot]] which results in increased expression of SEL1L3 mRNA (PMID 34911549)
- [Air Pollutants results in increased abundance of Ozone] which results in increased expression of SEL1L3 mRNA (PMID 34911549)
- [Air Pollutants results in increased abundance of [Ozone co-treated with Soot]] which results in increased expression of SELENBP1 mRNA (PMID 34911549)
- [Air Pollutants results in increased abundance of Ozone] which results in increased expression of SELENBP1 mRNA (PMID 34911549)
- [Air Pollutants results in increased abundance of Particulate Matter] which results in decreased expression of SELENBP1 mRNA (PMID 36008994)
- [Air Pollutants results in increased abundance of [Ozone co-treated with Soot]] which results in increased expression of SELENOH mRNA (PMID 34911549)
- [Air Pollutants results in increased abundance of Ozone] which results in increased expression of SELENOH mRNA (PMID 34911549)
- [Air Pollutants results in increased abundance of Particulate Matter] which results in increased expression of SELENOH mRNA (PMID 34356074)
- [Air Pollutants results in increased abundance of [Ozone co-treated with Soot]] which results in decreased expression of SELENOP mRNA (PMID 34911549)
- [Air Pollutants results in increased abundance of Ozone] which results in decreased expression of SELENOP mRNA (PMID 34911549)
- [Air Pollutants results in increased abundance of Particulate Matter] which results in decreased expression of SELENOS mRNA (PMID 34416640)
- [Air Pollutants results in increased abundance of Particulate Matter] which results in increased expression of SELENOW mRNA (PMID 36008994)
- [Air Pollutants results in increased abundance of [Ozone co-treated with Soot]] which results in decreased expression of SELL mRNA (PMID 34911549)
- [[Air Pollutants results in increased abundance of Particulate Matter] which co-treated with Ovalbumin] results in increased expression of SELL mRNA (PMID 32846909)
- [Air Pollutants results in increased abundance of Soot] which results in increased expression of SELL mRNA (PMID 34911549)
- [Air Pollutants results in increased abundance of [Ozone co-treated with Soot]] which results in increased expression of SELP mRNA (PMID 34911549)
- [Air Pollutants results in increased abundance of [Ozone co-treated with Soot]] which results in decreased expression of SELPLG mRNA (PMID 34911549)
- [Air Pollutants results in increased abundance of Soot] which results in increased expression of SELPLG mRNA (PMID 34911549)
- [Air Pollutants results in increased abundance of [Ozone co-treated with Soot]] which results in increased expression of SEMA3A mRNA (PMID 34911549)
- [Air Pollutants results in increased abundance of Ozone] which results in decreased expression of SEMA3A mRNA (PMID 27106289)
- [Air Pollutants results in increased abundance of Ozone] which results in increased expression of SEMA3A mRNA (PMID 34911549)
- [Air Pollutants results in increased abundance of Particulate Matter] which results in increased expression of SEMA3A mRNA (PMID 34356074)
- [Air Pollutants results in increased abundance of [Ozone co-treated with Soot]] which results in decreased expression of SEMA3C mRNA (PMID 34911549)
- [Air Pollutants results in increased abundance of Ozone] which results in decreased expression of SEMA3C mRNA (PMID 27106289, 34911549)
- [Air Pollutants results in increased abundance of Ozone] which results in decreased expression of SEMA3E mRNA (PMID 27106289)
- [Air Pollutants results in increased abundance of [Ozone co-treated with Soot]] which results in decreased expression of SEMA3F mRNA (PMID 34911549)
- [Air Pollutants results in increased abundance of [Ozone co-treated with Soot]] which results in decreased expression of SEMA3G mRNA (PMID 34911549)
- [Air Pollutants results in increased abundance of Ozone] which results in decreased expression of SEMA3G mRNA (PMID 34911549)
- [Air Pollutants results in increased abundance of Particulate Matter] which results in increased expression of SEMA4B mRNA (PMID 32579111)
- [Air Pollutants results in increased abundance of [Ozone co-treated with Soot]] which results in decreased expression of SEMA4C mRNA (PMID 34911549)
- [Air Pollutants results in increased abundance of Ozone] which results in decreased expression of SEMA4C mRNA (PMID 34911549)
- [Air Pollutants results in increased abundance of Particulate Matter] which results in increased expression of SEMA4C mRNA (PMID 32579111)
- [Air Pollutants results in increased abundance of [Ozone co-treated with Soot]] which results in decreased expression of SEMA4D mRNA (PMID 34911549)
- [Air Pollutants results in increased abundance of Particulate Matter] which results in increased expression of SEMA4D mRNA (PMID 32780721, 34356074)
- [Air Pollutants results in increased abundance of [Ozone co-treated with Soot]] which results in increased expression of SEMA4F mRNA (PMID 34911549)
- [Air Pollutants results in increased abundance of Ozone] which results in increased expression of SEMA4F mRNA (PMID 34911549)
- [Air Pollutants results in increased abundance of Particulate Matter] which results in increased expression of SEMA4F mRNA (PMID 32579111)
- [Air Pollutants results in increased abundance of [Ozone co-treated with Soot]] which results in decreased expression of SEMA4G mRNA (PMID 34911549)
- [Air Pollutants results in increased abundance of [Ozone co-treated with Soot]] which results in decreased expression of SEMA6A mRNA (PMID 34911549)
- [Air Pollutants results in increased abundance of Ozone] which results in decreased expression of SEMA6A mRNA (PMID 27106289, 34911549)
- [Air Pollutants results in increased abundance of Particulate Matter] which results in increased expression of SEMA6A mRNA (PMID 32579111)
- [Air Pollutants results in increased abundance of Ozone] which results in increased expression of SEMA6B mRNA (PMID 34911549)
- [Air Pollutants results in increased abundance of Particulate Matter] which results in increased expression of SEMA6B mRNA (PMID 32579111)
- [Air Pollutants results in increased abundance of Particulate Matter] which results in increased expression of SEMA6C mRNA (PMID 32579111)
- [Air Pollutants results in increased abundance of [Ozone co-treated with Soot]] which results in decreased expression of SEMA6D mRNA (PMID 34911549)
- [Air Pollutants results in increased abundance of Ozone] which results in increased expression of SEMA7A mRNA (PMID 34911549)
- [Air Pollutants results in increased abundance of [Ozone co-treated with Soot]] which results in increased expression of SEPHS2 mRNA (PMID 34911549)
- [Air Pollutants results in increased abundance of Ozone] which results in increased expression of SEPHS2 mRNA (PMID 34911549)
- [Air Pollutants results in increased abundance of Particulate Matter] which results in increased expression of SEPSECS mRNA (PMID 29883952)
- [Air Pollutants results in increased abundance of [Ozone co-treated with Soot]] which results in decreased expression of SEPTIN4 mRNA (PMID 34911549)
- [Air Pollutants results in increased abundance of Ozone] which results in decreased expression of SEPTIN4 mRNA (PMID 34911549)
- [Air Pollutants results in increased abundance of [Ozone co-treated with Soot]] which results in increased expression of SEPTIN5 mRNA (PMID 34911549)
- [Air Pollutants results in increased abundance of Ozone] which results in increased expression of SEPTIN5 mRNA (PMID 34911549)
- [Air Pollutants results in increased abundance of [Ozone co-treated with Soot]] which results in decreased expression of SEPTIN6 mRNA (PMID 34911549)
- [Air Pollutants results in increased abundance of [Ozone co-treated with Soot]] which results in increased expression of SERGEF mRNA (PMID 34911549)
- [Air Pollutants results in increased abundance of [Ozone co-treated with Soot]] which results in increased expression of SERHL mRNA (PMID 34911549)
- [Air Pollutants results in increased abundance of [Ozone co-treated with Soot]] which results in increased expression of SERINC2 mRNA (PMID 34911549)
- [Air Pollutants results in increased abundance of Ozone] which results in increased expression of SERINC2 mRNA (PMID 34911549)
- [Air Pollutants results in increased abundance of [Ozone co-treated with Soot]] which results in decreased expression of SERINC3 mRNA (PMID 34911549)
- [Air Pollutants results in increased abundance of Ozone] which results in increased expression of SERINC3 mRNA (PMID 34911549)
- [Air Pollutants results in increased abundance of Particulate Matter] which results in increased expression of SERP1 mRNA (PMID 32579111)
- [Air Pollutants results in increased abundance of [Ozone co-treated with Soot]] which results in increased expression of SERPINA10 mRNA (PMID 34911549)
- [Air Pollutants results in increased abundance of Ozone] which results in increased expression of SERPINA10 mRNA (PMID 27106289, 34911549)
- [Air Pollutants results in increased abundance of Ozone] which results in increased expression of SERPINA1D mRNA (PMID 27106289)
- [Air Pollutants results in increased abundance of Ozone] which results in decreased expression of SERPINA3A mRNA (PMID 27106289)
